Regulon: Mur regulon
Species: Mesorhizobium sp. BNC1
Database: RegPrecise 3
Biological process: Manganese homeostasis
Effector: Iron ion, (Fe2+)
Regulator family: FUR
Regulator locus tag: Meso_3947
Regulog: Mur - Rhizobiales
Regulator type: Transcription factor
Regulation mode: repressor
Size: 5 genes in 2 operons
Method: comparative genomics reconstruction; positions are relative to the first gene's start codon

Regulated operons:
- sitA-sitB-sitC-sitD. Site: GTTGCAAATGGTTTGCAAT at -115 (score 5.8). Genes: sitA (Meso_2853): Manganese ABC transporter, periplasmic-binding protein SitA; sitB (Meso_2852): Manganese ABC transporter, ATP-binding protein SitB; sitC (Meso_2851): Manganese ABC transporter, inner membrane permease protein SitC; sitD (Meso_2850): Manganese ABC transporter, inner membrane permease protein SitD.
- mntH. Site: AATGCAAATAAGTCGCAAC at -38 (score 5.2). Genes: mntH (Meso_4120): Manganese transport protein MntH.
